EIF2S2: innate immunity interactions
Curated in InnateDB. Organism: Homo sapiens.

- APP interacts with EIF2S2 (physical association). protein array, PMID 21832049
- RNF2 interacts with EIF2S2 (physical association). anti bait coimmunoprecipitation, epithelial cell, prostate gland, PMID 24457600; affinity chromatography technology, PMID 24457600
- SUZ12 interacts with EIF2S2 (physical association). anti bait coimmunoprecipitation, epithelial cell, prostate gland, PMID 24457600; affinity chromatography technology, PMID 24457600